IMP biosynthesis via de novo pathway in Shewanella putrefaciens (strain CN-32 / ATCC BAA-453)

Class: Purine metabolism

Sub-pathway: 5-amino-1-(5-phospho-D-ribosyl)imidazole-4-carboxamide from 5-amino-1-(5-phospho-D-ribosyl)imidazole-4-carboxylate
Step 1 of 2: Phosphoribosylaminoimidazole-succinocarboxamide synthase, gene purC (Sputcn32_0608), UniProt A4Y307, EC 6.3.2.6
  5-amino-1-(5-phospho-D-ribosyl)imidazole-4-carboxylate + L-aspartate + ATP = (2S)-2-[5-amino-1-(5-phospho-beta-D-ribosyl)imidazole-4-carboxamido]succinate + ADP + phosphate + 2 H(+) [RHEA:22628]
  Evidence for the pathway: by sequence model

Sub-pathway: N(2)-formyl-N(1)-(5-phospho-D-ribosyl)glycinamide from N(1)-(5-phospho-D-ribosyl)glycinamide (formate route)
Step 1 of 1: Formate-dependent phosphoribosylglycinamide formyltransferase, gene purT (Sputcn32_1001), UniProt A4Y447, EC 6.3.1.21
  N(1)-(5-phospho-beta-D-ribosyl)glycinamide + formate + ATP => N(2)-formyl-N(1)-(5-phospho-beta-D-ribosyl)glycinamide + ADP + phosphate + H(+) [RHEA:24829]
  Function: Involved in the de novo purine biosynthesis. Catalyzes the transfer of formate to 5-phospho-ribosyl-glycinamide (GAR), producing 5-phospho-ribosyl-N-formylglycinamide (FGAR). Formate is provided by PurU via hydrolysis of 10-formyl-tetrahydrofolate.
  Evidence for the pathway: by sequence model

Sub-pathway: 5-amino-1-(5-phospho-D-ribosyl)imidazole from N(2)-formyl-N(1)-(5-phospho-D-ribosyl)glycinamide
Step 2 of 2: Phosphoribosylformylglycinamidine cyclo-ligase, gene purM (Sputcn32_1596), UniProt A4Y5T8, EC 6.3.3.1
  2-formamido-N(1)-(5-O-phospho-beta-D-ribosyl)acetamidine + ATP = 5-amino-1-(5-phospho-beta-D-ribosyl)imidazole + ADP + phosphate + H(+) [RHEA:23032]
  Location: Cytoplasm
  Evidence for the pathway: by sequence model
